Regulated operon: yhdF
Species: Bacillus subtilis 168
Database: DBTBS 4.1

Genes
Genes Synonyms Direction Genome position Function COG ID
yhdF
+ 1022231..1023100 COG1028IQR

Operon evidence: Genome analysis
Reference:

Promoters

Binding factor Regulation Location Absolute position Binding seq.(cis-element) Experimental evidence
SigB Promoter -38:+4 1022165..1022206 TGGCGTTTATTCATTTCTGTCGTGTGGTAACGTTCAGTATCA Petersohn A, et al. (1999): HB PE

Terminator

Terminator sequence Absolute position Position from stop codon Free energy [kcal/mol] Downstream of
AAAAACCAGCTCAAGAGCTGGTTTTTTGTGTGGTGA
     >>>>>>    <<<<<<
1023112..1023127
12..27
-9.3
yhdF
